Source: MetaCyc pathway diagram

Processes:
1. O2 + A(H2) + 3,4-dichlorobenzoate => A + 3,4-dichlorobenzoate-cis-4,5-diol
   catalysed by: 3-chlorobenzoate-3,4-dioxygenase (CbaB, CbaA)
2. 3,4-dichlorobenzoate-cis-4,5-diol => H+ + chloride + 5-chloroprotocatechuate
3. O2 + 5-chloroprotocatechuate => 6-chloro-2-hydroxy-4-carboxymuconate-6-semialdehyde + H+
   catalysed by: PMD (protocatechuate 4,5-dioxygenase α subunit, protocatechuate 4,5-dioxygenase β subunit)
4. 6-chloro-2-hydroxy-4-carboxymuconate-6-semialdehyde => chloride + 2-pyrone-4,6-dicarboxylate + H+

Pathway name: 3,4-dichlorobenzoate degradation

Identifier: PWY-6217
